Acupuncture reduces pain in rats with osteoarthritis by inhibiting MCP2/CCR2 signaling pathway
Acupuncture reduces pain in rats with osteoarthritis by inhibiting MCP2/CCR2 signaling pathway. Bocun Li, et al. Exp Biol Med (Maywood). 2020 Dec;245(18):1722-1731. PMC7802388, F1

Fifty eight-week-old Sprague–Dawley rats received an ACLT surgery to build KOA model after seven days of adaptive feeding. Then, experimental groups underwent following treatments: acupuncture, RS504393, and combination of acupuncture+RS504393 seven days after the surgery, and the mechanical pain was tested once every seven days. After seven weeks of intervention, all rats received behavioral tests (open field test and thermal pain test) and then sacrificed. Cartilage and synovium from right knee joint and DRGs from L3-5 were collected to conduct histology test and molecular biology experiment (immunofluorescence labeling and Western blot). DRG: dorsal root ganglion; ACLT: anterior cruciate ligament transection. (A color version of this figure is available in the online journal.)
